Cad74A
Organism: Drosophila melanogaster

Ligands in cell-cell communication lists:
1. Cad74A: listed by FlyPhoneDB, FlyPhoneDB2; other; high rank; annotation
2. ATP6AP2 (ATPase H(+)-transporting accessory protein 2): listed by FlyPhoneDB2; other; low rank; prediction
3. BthD (Selenoprotein BthD): listed by FlyPhoneDB2; other; low rank; prediction
4. CG9849 (PRADC1-like protein): listed by FlyPhoneDB2; other; low rank; prediction